ResED two-component signal transduction system

Organism: Bacillus subtilis 168
Source: BsubCyc 2.6

Steps:
1. ATP [cytosol] + resE (BSU23110) product [cell envelope (sensu Gram-positive Bacteria)] => ADP [cytosol] + resE (BSU23110) product [cell envelope (sensu Gram-positive Bacteria)] (RXN8J2-16)
   no enzyme is linked to this step in the database
2. resE (BSU23110) product [cell envelope (sensu Gram-positive Bacteria)] + resD (BSU23120) product [cytosol] => resE (BSU23110) product [cell envelope (sensu Gram-positive Bacteria)] + resD (BSU23120) product [cytosol] (RXN8J2-17)
   no enzyme is linked to this step in the database

Genes (2): resE, resD

Identifier: PWY8J2-6
Pathway class: Signal transduction pathways
